Curated chemical-gene interactions, Comparative Toxicogenomics Database (part 23 of 110)
Organism: Homo sapiens

- [NOG protein co-treated with Valproic Acid co-treated with the compound co-treated with 4-(5-benzo(1,3)dioxol-5-yl-4-pyridin-2-yl-1H-imidazol-2-yl)benzamide] results in increased expression of CYP46A1 mRNA (PMID 27188386)
- the compound inhibits the reaction [AICA ribonucleotide results in increased expression of CYP4F2 mRNA] (PMID 21205922)
- the compound inhibits the reaction [Genistein results in increased expression of CYP4F2 mRNA] (PMID 21205922)
- the compound inhibits the reaction [Resveratrol results in increased expression of CYP4F2 mRNA] (PMID 21205922)
- [NOG protein co-treated with Valproic Acid co-treated with the compound co-treated with 4-(5-benzo(1,3)dioxol-5-yl-4-pyridin-2-yl-1H-imidazol-2-yl)benzamide] results in decreased expression of CYP4V2 mRNA (PMID 27188386)
- [NOG protein co-treated with entinostat co-treated with the compound co-treated with 4-(5-benzo(1,3)dioxol-5-yl-4-pyridin-2-yl-1H-imidazol-2-yl)benzamide] results in increased expression of CYP4X1 mRNA (PMID 27188386)
- [NOG protein co-treated with Valproic Acid co-treated with the compound co-treated with 4-(5-benzo(1,3)dioxol-5-yl-4-pyridin-2-yl-1H-imidazol-2-yl)benzamide] results in increased expression of CYP4X1 mRNA (PMID 27188386)
- [NOG protein co-treated with entinostat co-treated with the compound co-treated with 4-(5-benzo(1,3)dioxol-5-yl-4-pyridin-2-yl-1H-imidazol-2-yl)benzamide] results in increased expression of CYRIA mRNA (PMID 27188386)
- [NOG protein co-treated with Panobinostat co-treated with the compound co-treated with 4-(5-benzo(1,3)dioxol-5-yl-4-pyridin-2-yl-1H-imidazol-2-yl)benzamide] results in increased expression of CYRIA mRNA (PMID 27188386)
- [NOG protein co-treated with Phenylmercuric Acetate co-treated with the compound co-treated with 4-(5-benzo(1,3)dioxol-5-yl-4-pyridin-2-yl-1H-imidazol-2-yl)benzamide] results in increased expression of CYRIA mRNA (PMID 27188386)
- [NOG protein co-treated with Valproic Acid co-treated with the compound co-treated with 4-(5-benzo(1,3)dioxol-5-yl-4-pyridin-2-yl-1H-imidazol-2-yl)benzamide] results in increased expression of CYRIA mRNA (PMID 27188386)
- [NOG protein co-treated with Valproic Acid co-treated with the compound co-treated with 4-(5-benzo(1,3)dioxol-5-yl-4-pyridin-2-yl-1H-imidazol-2-yl)benzamide] results in decreased expression of CYTH2 mRNA (PMID 27188386)
- [NOG protein co-treated with mercuric bromide co-treated with the compound co-treated with 4-(5-benzo(1,3)dioxol-5-yl-4-pyridin-2-yl-1H-imidazol-2-yl)benzamide] results in increased expression of CYTH3 mRNA (PMID 27188386)
- [NOG protein co-treated with p-Chloromercuribenzoic Acid co-treated with the compound co-treated with 4-(5-benzo(1,3)dioxol-5-yl-4-pyridin-2-yl-1H-imidazol-2-yl)benzamide] results in increased expression of CYTH3 mRNA (PMID 27188386)
- [NOG protein co-treated with Phenylmercuric Acetate co-treated with the compound co-treated with 4-(5-benzo(1,3)dioxol-5-yl-4-pyridin-2-yl-1H-imidazol-2-yl)benzamide] results in increased expression of CYTH3 mRNA (PMID 27188386)
- [NOG protein co-treated with trichostatin A co-treated with the compound co-treated with 4-(5-benzo(1,3)dioxol-5-yl-4-pyridin-2-yl-1H-imidazol-2-yl)benzamide] results in increased expression of CYTL1 mRNA (PMID 27188386)
- [NOG protein co-treated with Valproic Acid co-treated with the compound co-treated with 4-(5-benzo(1,3)dioxol-5-yl-4-pyridin-2-yl-1H-imidazol-2-yl)benzamide] results in increased expression of CYTL1 mRNA (PMID 27188386)
- [NOG protein co-treated with Vorinostat co-treated with the compound co-treated with 4-(5-benzo(1,3)dioxol-5-yl-4-pyridin-2-yl-1H-imidazol-2-yl)benzamide] results in increased expression of CYTL1 mRNA (PMID 27188386)
- [NOG protein co-treated with methylmercuric chloride co-treated with the compound co-treated with 4-(5-benzo(1,3)dioxol-5-yl-4-pyridin-2-yl-1H-imidazol-2-yl)benzamide] results in increased expression of CYYR1 mRNA (PMID 27188386)
- [NOG protein co-treated with trichostatin A co-treated with the compound co-treated with 4-(5-benzo(1,3)dioxol-5-yl-4-pyridin-2-yl-1H-imidazol-2-yl)benzamide] results in increased expression of DAAM2 mRNA (PMID 27188386)
- [NOG protein co-treated with Valproic Acid co-treated with the compound co-treated with 4-(5-benzo(1,3)dioxol-5-yl-4-pyridin-2-yl-1H-imidazol-2-yl)benzamide] results in increased expression of DAAM2 mRNA (PMID 27188386)
- [NOG protein co-treated with mercuric bromide co-treated with the compound co-treated with 4-(5-benzo(1,3)dioxol-5-yl-4-pyridin-2-yl-1H-imidazol-2-yl)benzamide] results in decreased expression of DAB1 mRNA (PMID 27188386)
- [NOG protein co-treated with Panobinostat co-treated with the compound co-treated with 4-(5-benzo(1,3)dioxol-5-yl-4-pyridin-2-yl-1H-imidazol-2-yl)benzamide] results in decreased expression of DAB1 mRNA (PMID 27188386)
- [NOG protein co-treated with p-Chloromercuribenzoic Acid co-treated with the compound co-treated with 4-(5-benzo(1,3)dioxol-5-yl-4-pyridin-2-yl-1H-imidazol-2-yl)benzamide] results in decreased expression of DAB1 mRNA (PMID 27188386)
- [NOG protein co-treated with Phenylmercuric Acetate co-treated with the compound co-treated with 4-(5-benzo(1,3)dioxol-5-yl-4-pyridin-2-yl-1H-imidazol-2-yl)benzamide] results in decreased expression of DAB1 mRNA (PMID 27188386)
- [NOG protein co-treated with trichostatin A co-treated with the compound co-treated with 4-(5-benzo(1,3)dioxol-5-yl-4-pyridin-2-yl-1H-imidazol-2-yl)benzamide] results in decreased expression of DAB1 mRNA (PMID 27188386)
- [NOG protein co-treated with Phenylmercuric Acetate co-treated with the compound co-treated with 4-(5-benzo(1,3)dioxol-5-yl-4-pyridin-2-yl-1H-imidazol-2-yl)benzamide] results in increased expression of DAB2 mRNA (PMID 27188386)
- [NOG protein co-treated with entinostat co-treated with the compound co-treated with 4-(5-benzo(1,3)dioxol-5-yl-4-pyridin-2-yl-1H-imidazol-2-yl)benzamide] results in decreased expression of DACH1 mRNA (PMID 27188386)
- [NOG protein co-treated with Phenylmercuric Acetate co-treated with the compound co-treated with 4-(5-benzo(1,3)dioxol-5-yl-4-pyridin-2-yl-1H-imidazol-2-yl)benzamide] results in decreased expression of DACH1 mRNA (PMID 27188386)
- [NOG protein co-treated with trichostatin A co-treated with the compound co-treated with 4-(5-benzo(1,3)dioxol-5-yl-4-pyridin-2-yl-1H-imidazol-2-yl)benzamide] results in decreased expression of DACH1 mRNA (PMID 27188386)
- [NOG protein co-treated with Panobinostat co-treated with the compound co-treated with 4-(5-benzo(1,3)dioxol-5-yl-4-pyridin-2-yl-1H-imidazol-2-yl)benzamide] results in increased expression of DACH2 mRNA (PMID 27188386)
- [NOG protein co-treated with Phenylmercuric Acetate co-treated with the compound co-treated with 4-(5-benzo(1,3)dioxol-5-yl-4-pyridin-2-yl-1H-imidazol-2-yl)benzamide] results in increased expression of DACH2 mRNA (PMID 27188386)
- [NOG protein co-treated with Valproic Acid co-treated with the compound co-treated with 4-(5-benzo(1,3)dioxol-5-yl-4-pyridin-2-yl-1H-imidazol-2-yl)benzamide] results in increased expression of DACH2 mRNA (PMID 27188386)
- [NOG protein co-treated with belinostat co-treated with the compound co-treated with 4-(5-benzo(1,3)dioxol-5-yl-4-pyridin-2-yl-1H-imidazol-2-yl)benzamide] results in increased expression of DACT1 mRNA (PMID 27188386)
- [NOG protein co-treated with entinostat co-treated with the compound co-treated with 4-(5-benzo(1,3)dioxol-5-yl-4-pyridin-2-yl-1H-imidazol-2-yl)benzamide] results in increased expression of DACT1 mRNA (PMID 27188386)
- [NOG protein co-treated with Panobinostat co-treated with the compound co-treated with 4-(5-benzo(1,3)dioxol-5-yl-4-pyridin-2-yl-1H-imidazol-2-yl)benzamide] results in increased expression of DACT1 mRNA (PMID 27188386)
- [NOG protein co-treated with Phenylmercuric Acetate co-treated with the compound co-treated with 4-(5-benzo(1,3)dioxol-5-yl-4-pyridin-2-yl-1H-imidazol-2-yl)benzamide] results in increased expression of DACT1 mRNA (PMID 27188386)
- [NOG protein co-treated with trichostatin A co-treated with the compound co-treated with 4-(5-benzo(1,3)dioxol-5-yl-4-pyridin-2-yl-1H-imidazol-2-yl)benzamide] results in increased expression of DACT1 mRNA (PMID 27188386)
- [NOG protein co-treated with Valproic Acid co-treated with the compound co-treated with 4-(5-benzo(1,3)dioxol-5-yl-4-pyridin-2-yl-1H-imidazol-2-yl)benzamide] results in increased expression of DACT1 mRNA (PMID 27188386)
- [NOG protein co-treated with Vorinostat co-treated with the compound co-treated with 4-(5-benzo(1,3)dioxol-5-yl-4-pyridin-2-yl-1H-imidazol-2-yl)benzamide] results in increased expression of DACT1 mRNA (PMID 27188386)
- [NOG protein co-treated with Vorinostat co-treated with the compound co-treated with 4-(5-benzo(1,3)dioxol-5-yl-4-pyridin-2-yl-1H-imidazol-2-yl)benzamide] results in decreased expression of DACT3-AS1 mRNA (PMID 27188386)
- [NOG protein co-treated with trichostatin A co-treated with the compound co-treated with 4-(5-benzo(1,3)dioxol-5-yl-4-pyridin-2-yl-1H-imidazol-2-yl)benzamide] results in increased expression of DAG1 mRNA (PMID 27188386)
- [NOG protein co-treated with Valproic Acid co-treated with the compound co-treated with 4-(5-benzo(1,3)dioxol-5-yl-4-pyridin-2-yl-1H-imidazol-2-yl)benzamide] results in increased expression of DAG1 mRNA (PMID 27188386)
- [NOG protein co-treated with Valproic Acid co-treated with the compound co-treated with 4-(5-benzo(1,3)dioxol-5-yl-4-pyridin-2-yl-1H-imidazol-2-yl)benzamide] results in increased expression of DANCR mRNA (PMID 27188386)
- [NOG protein co-treated with Valproic Acid co-treated with the compound co-treated with 4-(5-benzo(1,3)dioxol-5-yl-4-pyridin-2-yl-1H-imidazol-2-yl)benzamide] results in decreased expression of DAPK2 mRNA (PMID 27188386)
- [NOG protein co-treated with Vorinostat co-treated with the compound co-treated with 4-(5-benzo(1,3)dioxol-5-yl-4-pyridin-2-yl-1H-imidazol-2-yl)benzamide] results in decreased expression of DAPK2 mRNA (PMID 27188386)
- [NOG protein co-treated with methylmercuric chloride co-treated with the compound co-treated with 4-(5-benzo(1,3)dioxol-5-yl-4-pyridin-2-yl-1H-imidazol-2-yl)benzamide] results in increased expression of DAZAP1 mRNA (PMID 27188386)
- [NOG protein co-treated with trichostatin A co-treated with the compound co-treated with 4-(5-benzo(1,3)dioxol-5-yl-4-pyridin-2-yl-1H-imidazol-2-yl)benzamide] results in decreased expression of DAZAP2 mRNA (PMID 27188386)
- [NOG protein co-treated with Vorinostat co-treated with the compound co-treated with 4-(5-benzo(1,3)dioxol-5-yl-4-pyridin-2-yl-1H-imidazol-2-yl)benzamide] results in decreased expression of DAZAP2 mRNA (PMID 27188386)
- [NOG protein co-treated with belinostat co-treated with the compound co-treated with 4-(5-benzo(1,3)dioxol-5-yl-4-pyridin-2-yl-1H-imidazol-2-yl)benzamide] results in decreased expression of DAZL mRNA (PMID 27188386)
- [NOG protein co-treated with entinostat co-treated with the compound co-treated with 4-(5-benzo(1,3)dioxol-5-yl-4-pyridin-2-yl-1H-imidazol-2-yl)benzamide] results in decreased expression of DAZL mRNA (PMID 27188386)
- [NOG protein co-treated with Panobinostat co-treated with the compound co-treated with 4-(5-benzo(1,3)dioxol-5-yl-4-pyridin-2-yl-1H-imidazol-2-yl)benzamide] results in decreased expression of DAZL mRNA (PMID 27188386)
- [NOG protein co-treated with Phenylmercuric Acetate co-treated with the compound co-treated with 4-(5-benzo(1,3)dioxol-5-yl-4-pyridin-2-yl-1H-imidazol-2-yl)benzamide] results in decreased expression of DAZL mRNA (PMID 27188386)
- [NOG protein co-treated with Valproic Acid co-treated with the compound co-treated with 4-(5-benzo(1,3)dioxol-5-yl-4-pyridin-2-yl-1H-imidazol-2-yl)benzamide] results in decreased expression of DAZL mRNA (PMID 27188386)
- [NOG protein co-treated with entinostat co-treated with the compound co-treated with 4-(5-benzo(1,3)dioxol-5-yl-4-pyridin-2-yl-1H-imidazol-2-yl)benzamide] results in decreased expression of DBP mRNA (PMID 27188386)
- [NOG protein co-treated with p-Chloromercuribenzoic Acid co-treated with the compound co-treated with 4-(5-benzo(1,3)dioxol-5-yl-4-pyridin-2-yl-1H-imidazol-2-yl)benzamide] results in decreased expression of DBR1 mRNA (PMID 27188386)
- [NOG protein co-treated with Mercuric Chloride co-treated with the compound co-treated with 4-(5-benzo(1,3)dioxol-5-yl-4-pyridin-2-yl-1H-imidazol-2-yl)benzamide] results in increased expression of DBT mRNA (PMID 27188386)
- [NOG protein co-treated with Phenylmercuric Acetate co-treated with the compound co-treated with 4-(5-benzo(1,3)dioxol-5-yl-4-pyridin-2-yl-1H-imidazol-2-yl)benzamide] results in decreased expression of DCAF12L1 mRNA (PMID 27188386)
- [NOG protein co-treated with Valproic Acid co-treated with the compound co-treated with 4-(5-benzo(1,3)dioxol-5-yl-4-pyridin-2-yl-1H-imidazol-2-yl)benzamide] results in increased expression of DCAF12L1 mRNA (PMID 27188386)
- [NOG protein co-treated with Mercuric Chloride co-treated with the compound co-treated with 4-(5-benzo(1,3)dioxol-5-yl-4-pyridin-2-yl-1H-imidazol-2-yl)benzamide] results in increased expression of DCAF12L2 mRNA (PMID 27188386)
- [NOG protein co-treated with Panobinostat co-treated with the compound co-treated with 4-(5-benzo(1,3)dioxol-5-yl-4-pyridin-2-yl-1H-imidazol-2-yl)benzamide] results in decreased expression of DCAF12L2 mRNA (PMID 27188386)
- [NOG protein co-treated with Phenylmercuric Acetate co-treated with the compound co-treated with 4-(5-benzo(1,3)dioxol-5-yl-4-pyridin-2-yl-1H-imidazol-2-yl)benzamide] results in decreased expression of DCAF15 mRNA (PMID 27188386)
- [NOG protein co-treated with Phenylmercuric Acetate co-treated with the compound co-treated with 4-(5-benzo(1,3)dioxol-5-yl-4-pyridin-2-yl-1H-imidazol-2-yl)benzamide] results in decreased expression of DCAF16 mRNA (PMID 27188386)
- [NOG protein co-treated with trichostatin A co-treated with the compound co-treated with 4-(5-benzo(1,3)dioxol-5-yl-4-pyridin-2-yl-1H-imidazol-2-yl)benzamide] results in decreased expression of DCAF16 mRNA (PMID 27188386)
- [NOG protein co-treated with Valproic Acid co-treated with the compound co-treated with 4-(5-benzo(1,3)dioxol-5-yl-4-pyridin-2-yl-1H-imidazol-2-yl)benzamide] results in decreased expression of DCAF16 mRNA (PMID 27188386)
- [NOG protein co-treated with Phenylmercuric Acetate co-treated with the compound co-treated with 4-(5-benzo(1,3)dioxol-5-yl-4-pyridin-2-yl-1H-imidazol-2-yl)benzamide] results in decreased expression of DCAF17 mRNA (PMID 27188386)
- [NOG protein co-treated with entinostat co-treated with the compound co-treated with 4-(5-benzo(1,3)dioxol-5-yl-4-pyridin-2-yl-1H-imidazol-2-yl)benzamide] results in increased expression of DCAF4 mRNA (PMID 27188386)
- [NOG protein co-treated with Panobinostat co-treated with the compound co-treated with 4-(5-benzo(1,3)dioxol-5-yl-4-pyridin-2-yl-1H-imidazol-2-yl)benzamide] results in increased expression of DCAF4 mRNA (PMID 27188386)
- [NOG protein co-treated with trichostatin A co-treated with the compound co-treated with 4-(5-benzo(1,3)dioxol-5-yl-4-pyridin-2-yl-1H-imidazol-2-yl)benzamide] results in increased expression of DCAF4 mRNA (PMID 27188386)
- [NOG protein co-treated with Valproic Acid co-treated with the compound co-treated with 4-(5-benzo(1,3)dioxol-5-yl-4-pyridin-2-yl-1H-imidazol-2-yl)benzamide] results in increased expression of DCAF4 mRNA (PMID 27188386)
- [NOG protein co-treated with Phenylmercuric Acetate co-treated with the compound co-treated with 4-(5-benzo(1,3)dioxol-5-yl-4-pyridin-2-yl-1H-imidazol-2-yl)benzamide] results in increased expression of DCAF6 mRNA (PMID 27188386)
- [NOG protein co-treated with trichostatin A co-treated with the compound co-treated with 4-(5-benzo(1,3)dioxol-5-yl-4-pyridin-2-yl-1H-imidazol-2-yl)benzamide] results in decreased expression of DCAF7 mRNA (PMID 27188386)
- [NOG protein co-treated with Valproic Acid co-treated with the compound co-treated with 4-(5-benzo(1,3)dioxol-5-yl-4-pyridin-2-yl-1H-imidazol-2-yl)benzamide] results in decreased expression of DCAF8 mRNA (PMID 27188386)
- [NOG protein co-treated with Phenylmercuric Acetate co-treated with the compound co-treated with 4-(5-benzo(1,3)dioxol-5-yl-4-pyridin-2-yl-1H-imidazol-2-yl)benzamide] results in increased expression of DCBLD1 mRNA (PMID 27188386)
- [NOG protein co-treated with trichostatin A co-treated with the compound co-treated with 4-(5-benzo(1,3)dioxol-5-yl-4-pyridin-2-yl-1H-imidazol-2-yl)benzamide] results in increased expression of DCBLD1 mRNA (PMID 27188386)
- [NOG protein co-treated with Valproic Acid co-treated with the compound co-treated with 4-(5-benzo(1,3)dioxol-5-yl-4-pyridin-2-yl-1H-imidazol-2-yl)benzamide] results in increased expression of DCBLD1 mRNA (PMID 27188386)
- [NOG protein co-treated with trichostatin A co-treated with the compound co-treated with 4-(5-benzo(1,3)dioxol-5-yl-4-pyridin-2-yl-1H-imidazol-2-yl)benzamide] results in decreased expression of DCBLD2 mRNA (PMID 27188386)
- [NOG protein co-treated with belinostat co-treated with the compound co-treated with 4-(5-benzo(1,3)dioxol-5-yl-4-pyridin-2-yl-1H-imidazol-2-yl)benzamide] results in increased expression of DCC mRNA (PMID 27188386)
- [NOG protein co-treated with entinostat co-treated with the compound co-treated with 4-(5-benzo(1,3)dioxol-5-yl-4-pyridin-2-yl-1H-imidazol-2-yl)benzamide] results in increased expression of DCC mRNA (PMID 27188386)
- [NOG protein co-treated with Panobinostat co-treated with the compound co-treated with 4-(5-benzo(1,3)dioxol-5-yl-4-pyridin-2-yl-1H-imidazol-2-yl)benzamide] results in increased expression of DCC mRNA (PMID 27188386)
- [NOG protein co-treated with Phenylmercuric Acetate co-treated with the compound co-treated with 4-(5-benzo(1,3)dioxol-5-yl-4-pyridin-2-yl-1H-imidazol-2-yl)benzamide] results in increased expression of DCC mRNA (PMID 27188386)
- [NOG protein co-treated with trichostatin A co-treated with the compound co-treated with 4-(5-benzo(1,3)dioxol-5-yl-4-pyridin-2-yl-1H-imidazol-2-yl)benzamide] results in increased expression of DCC mRNA (PMID 27188386)
- [NOG protein co-treated with Valproic Acid co-treated with the compound co-treated with 4-(5-benzo(1,3)dioxol-5-yl-4-pyridin-2-yl-1H-imidazol-2-yl)benzamide] results in increased expression of DCC mRNA (PMID 27188386)
- [NOG protein co-treated with Vorinostat co-treated with the compound co-treated with 4-(5-benzo(1,3)dioxol-5-yl-4-pyridin-2-yl-1H-imidazol-2-yl)benzamide] results in increased expression of DCC mRNA (PMID 27188386)
- [NOG protein co-treated with Valproic Acid co-treated with the compound co-treated with 4-(5-benzo(1,3)dioxol-5-yl-4-pyridin-2-yl-1H-imidazol-2-yl)benzamide] results in increased expression of DCDC1 mRNA (PMID 27188386)
- [NOG protein co-treated with Phenylmercuric Acetate co-treated with the compound co-treated with 4-(5-benzo(1,3)dioxol-5-yl-4-pyridin-2-yl-1H-imidazol-2-yl)benzamide] results in decreased expression of DCHS1 mRNA (PMID 27188386)
- [NOG protein co-treated with trichostatin A co-treated with the compound co-treated with 4-(5-benzo(1,3)dioxol-5-yl-4-pyridin-2-yl-1H-imidazol-2-yl)benzamide] results in decreased expression of DCK mRNA (PMID 27188386)
- [NOG protein co-treated with entinostat co-treated with the compound co-treated with 4-(5-benzo(1,3)dioxol-5-yl-4-pyridin-2-yl-1H-imidazol-2-yl)benzamide] results in increased expression of DCLK1 mRNA (PMID 27188386)
- [NOG protein co-treated with methylmercuric chloride co-treated with the compound co-treated with 4-(5-benzo(1,3)dioxol-5-yl-4-pyridin-2-yl-1H-imidazol-2-yl)benzamide] results in increased expression of DCLK1 mRNA (PMID 27188386)
- [NOG protein co-treated with Panobinostat co-treated with the compound co-treated with 4-(5-benzo(1,3)dioxol-5-yl-4-pyridin-2-yl-1H-imidazol-2-yl)benzamide] results in increased expression of DCLK1 mRNA (PMID 27188386)
- [NOG protein co-treated with Valproic Acid co-treated with the compound co-treated with 4-(5-benzo(1,3)dioxol-5-yl-4-pyridin-2-yl-1H-imidazol-2-yl)benzamide] results in increased expression of DCLK1 mRNA (PMID 27188386)
- [NOG protein co-treated with entinostat co-treated with the compound co-treated with 4-(5-benzo(1,3)dioxol-5-yl-4-pyridin-2-yl-1H-imidazol-2-yl)benzamide] results in decreased expression of DCLK2 mRNA (PMID 27188386)
- [NOG protein co-treated with mercuric bromide co-treated with the compound co-treated with 4-(5-benzo(1,3)dioxol-5-yl-4-pyridin-2-yl-1H-imidazol-2-yl)benzamide] results in decreased expression of DCLK2 mRNA (PMID 27188386)
- [NOG protein co-treated with Panobinostat co-treated with the compound co-treated with 4-(5-benzo(1,3)dioxol-5-yl-4-pyridin-2-yl-1H-imidazol-2-yl)benzamide] results in decreased expression of DCLK2 mRNA (PMID 27188386)
- [NOG protein co-treated with Phenylmercuric Acetate co-treated with the compound co-treated with 4-(5-benzo(1,3)dioxol-5-yl-4-pyridin-2-yl-1H-imidazol-2-yl)benzamide] results in decreased expression of DCLK2 mRNA (PMID 27188386)
- [NOG protein co-treated with Valproic Acid co-treated with the compound co-treated with 4-(5-benzo(1,3)dioxol-5-yl-4-pyridin-2-yl-1H-imidazol-2-yl)benzamide] results in decreased expression of DCLK2 mRNA (PMID 27188386)
- [NOG protein co-treated with Valproic Acid co-treated with the compound co-treated with 4-(5-benzo(1,3)dioxol-5-yl-4-pyridin-2-yl-1H-imidazol-2-yl)benzamide] results in increased expression of DCN mRNA (PMID 27188386)
- [NOG protein co-treated with Valproic Acid co-treated with the compound co-treated with 4-(5-benzo(1,3)dioxol-5-yl-4-pyridin-2-yl-1H-imidazol-2-yl)benzamide] results in increased expression of DCTN5 mRNA (PMID 27188386)
- [NOG protein co-treated with Valproic Acid co-treated with the compound co-treated with 4-(5-benzo(1,3)dioxol-5-yl-4-pyridin-2-yl-1H-imidazol-2-yl)benzamide] results in increased expression of DCTPP1 mRNA (PMID 27188386)
- [NOG protein co-treated with Panobinostat co-treated with the compound co-treated with 4-(5-benzo(1,3)dioxol-5-yl-4-pyridin-2-yl-1H-imidazol-2-yl)benzamide] results in decreased expression of DCUN1D4 mRNA (PMID 27188386)
- [NOG protein co-treated with Phenylmercuric Acetate co-treated with the compound co-treated with 4-(5-benzo(1,3)dioxol-5-yl-4-pyridin-2-yl-1H-imidazol-2-yl)benzamide] results in decreased expression of DCUN1D4 mRNA (PMID 27188386)
- [NOG protein co-treated with trichostatin A co-treated with the compound co-treated with 4-(5-benzo(1,3)dioxol-5-yl-4-pyridin-2-yl-1H-imidazol-2-yl)benzamide] results in decreased expression of DCUN1D4 mRNA (PMID 27188386)
- [NOG protein co-treated with Valproic Acid co-treated with the compound co-treated with 4-(5-benzo(1,3)dioxol-5-yl-4-pyridin-2-yl-1H-imidazol-2-yl)benzamide] results in decreased expression of DCUN1D4 mRNA (PMID 27188386)
- [NOG protein co-treated with mercuric bromide co-treated with the compound co-treated with 4-(5-benzo(1,3)dioxol-5-yl-4-pyridin-2-yl-1H-imidazol-2-yl)benzamide] results in decreased expression of DCX mRNA (PMID 27188386)
- [NOG protein co-treated with p-Chloromercuribenzoic Acid co-treated with the compound co-treated with 4-(5-benzo(1,3)dioxol-5-yl-4-pyridin-2-yl-1H-imidazol-2-yl)benzamide] results in decreased expression of DCX mRNA (PMID 27188386)
- [NOG protein co-treated with Phenylmercuric Acetate co-treated with the compound co-treated with 4-(5-benzo(1,3)dioxol-5-yl-4-pyridin-2-yl-1H-imidazol-2-yl)benzamide] results in decreased expression of DCX mRNA (PMID 27188386)
- [NOG protein co-treated with Valproic Acid co-treated with the compound co-treated with 4-(5-benzo(1,3)dioxol-5-yl-4-pyridin-2-yl-1H-imidazol-2-yl)benzamide] results in increased expression of DCX mRNA (PMID 27188386)
- [NOG protein co-treated with entinostat co-treated with the compound co-treated with 4-(5-benzo(1,3)dioxol-5-yl-4-pyridin-2-yl-1H-imidazol-2-yl)benzamide] results in increased expression of DCXR mRNA (PMID 27188386)
- [NOG protein co-treated with Valproic Acid co-treated with the compound co-treated with 4-(5-benzo(1,3)dioxol-5-yl-4-pyridin-2-yl-1H-imidazol-2-yl)benzamide] results in increased expression of DCXR mRNA (PMID 27188386)
- [NOG protein co-treated with Phenylmercuric Acetate co-treated with the compound co-treated with 4-(5-benzo(1,3)dioxol-5-yl-4-pyridin-2-yl-1H-imidazol-2-yl)benzamide] results in increased expression of DDA1 mRNA (PMID 27188386)
- [NOG protein co-treated with Phenylmercuric Acetate co-treated with the compound co-treated with 4-(5-benzo(1,3)dioxol-5-yl-4-pyridin-2-yl-1H-imidazol-2-yl)benzamide] results in increased expression of DDAH1 mRNA (PMID 27188386)
- [NOG protein co-treated with trichostatin A co-treated with the compound co-treated with 4-(5-benzo(1,3)dioxol-5-yl-4-pyridin-2-yl-1H-imidazol-2-yl)benzamide] results in decreased expression of DDAH1 mRNA (PMID 27188386)
- [NOG protein co-treated with entinostat co-treated with the compound co-treated with 4-(5-benzo(1,3)dioxol-5-yl-4-pyridin-2-yl-1H-imidazol-2-yl)benzamide] results in decreased expression of DDAH2 mRNA (PMID 27188386)
- [NOG protein co-treated with trichostatin A co-treated with the compound co-treated with 4-(5-benzo(1,3)dioxol-5-yl-4-pyridin-2-yl-1H-imidazol-2-yl)benzamide] results in decreased expression of DDAH2 mRNA (PMID 27188386)
- [NOG protein co-treated with Valproic Acid co-treated with the compound co-treated with 4-(5-benzo(1,3)dioxol-5-yl-4-pyridin-2-yl-1H-imidazol-2-yl)benzamide] results in decreased expression of DDAH2 mRNA (PMID 27188386)
- [NOG protein co-treated with trichostatin A co-treated with the compound co-treated with 4-(5-benzo(1,3)dioxol-5-yl-4-pyridin-2-yl-1H-imidazol-2-yl)benzamide] results in decreased expression of DDB2 mRNA (PMID 27188386)
- [NOG protein co-treated with Valproic Acid co-treated with the compound co-treated with 4-(5-benzo(1,3)dioxol-5-yl-4-pyridin-2-yl-1H-imidazol-2-yl)benzamide] results in increased expression of DDHD1 mRNA (PMID 27188386)
- the compound inhibits the reaction [pachymic acid results in increased expression of DDIT3 protein] (PMID 35524978)
- [NOG protein co-treated with mercuric bromide co-treated with the compound co-treated with 4-(5-benzo(1,3)dioxol-5-yl-4-pyridin-2-yl-1H-imidazol-2-yl)benzamide] results in increased expression of DDIT3 mRNA (PMID 27188386)
- [NOG protein co-treated with p-Chloromercuribenzoic Acid co-treated with the compound co-treated with 4-(5-benzo(1,3)dioxol-5-yl-4-pyridin-2-yl-1H-imidazol-2-yl)benzamide] results in increased expression of DDIT3 mRNA (PMID 27188386)
- [NOG protein co-treated with Phenylmercuric Acetate co-treated with the compound co-treated with 4-(5-benzo(1,3)dioxol-5-yl-4-pyridin-2-yl-1H-imidazol-2-yl)benzamide] results in increased expression of DDIT3 mRNA (PMID 27188386)
- [NOG protein co-treated with trichostatin A co-treated with the compound co-treated with 4-(5-benzo(1,3)dioxol-5-yl-4-pyridin-2-yl-1H-imidazol-2-yl)benzamide] results in increased expression of DDIT4 mRNA (PMID 27188386)
- [NOG protein co-treated with Valproic Acid co-treated with the compound co-treated with 4-(5-benzo(1,3)dioxol-5-yl-4-pyridin-2-yl-1H-imidazol-2-yl)benzamide] results in increased expression of DDIT4 mRNA (PMID 27188386)
- [NOG protein co-treated with entinostat co-treated with the compound co-treated with 4-(5-benzo(1,3)dioxol-5-yl-4-pyridin-2-yl-1H-imidazol-2-yl)benzamide] results in decreased expression of DDIT4L mRNA (PMID 27188386)
- [NOG protein co-treated with p-Chloromercuribenzoic Acid co-treated with the compound co-treated with 4-(5-benzo(1,3)dioxol-5-yl-4-pyridin-2-yl-1H-imidazol-2-yl)benzamide] results in decreased expression of DDIT4L mRNA (PMID 27188386)
- [NOG protein co-treated with Phenylmercuric Acetate co-treated with the compound co-treated with 4-(5-benzo(1,3)dioxol-5-yl-4-pyridin-2-yl-1H-imidazol-2-yl)benzamide] results in decreased expression of DDIT4L mRNA (PMID 27188386)
- [NOG protein co-treated with trichostatin A co-treated with the compound co-treated with 4-(5-benzo(1,3)dioxol-5-yl-4-pyridin-2-yl-1H-imidazol-2-yl)benzamide] results in decreased expression of DDIT4L mRNA (PMID 27188386)
- [NOG protein co-treated with Valproic Acid co-treated with the compound co-treated with 4-(5-benzo(1,3)dioxol-5-yl-4-pyridin-2-yl-1H-imidazol-2-yl)benzamide] results in decreased expression of DDIT4L mRNA (PMID 27188386)
- [NOG protein co-treated with trichostatin A co-treated with the compound co-treated with 4-(5-benzo(1,3)dioxol-5-yl-4-pyridin-2-yl-1H-imidazol-2-yl)benzamide] results in decreased expression of DDR1 mRNA (PMID 27188386)
- [NOG protein co-treated with Valproic Acid co-treated with the compound co-treated with 4-(5-benzo(1,3)dioxol-5-yl-4-pyridin-2-yl-1H-imidazol-2-yl)benzamide] results in decreased expression of DDR1 mRNA (PMID 27188386)
- [NOG protein co-treated with mercuric bromide co-treated with the compound co-treated with 4-(5-benzo(1,3)dioxol-5-yl-4-pyridin-2-yl-1H-imidazol-2-yl)benzamide] results in increased expression of DDR2 mRNA (PMID 27188386)
- [NOG protein co-treated with p-Chloromercuribenzoic Acid co-treated with the compound co-treated with 4-(5-benzo(1,3)dioxol-5-yl-4-pyridin-2-yl-1H-imidazol-2-yl)benzamide] results in increased expression of DDR2 mRNA (PMID 27188386)
- [NOG protein co-treated with Phenylmercuric Acetate co-treated with the compound co-treated with 4-(5-benzo(1,3)dioxol-5-yl-4-pyridin-2-yl-1H-imidazol-2-yl)benzamide] results in increased expression of DDR2 mRNA (PMID 27188386)
- [NOG protein co-treated with trichostatin A co-treated with the compound co-treated with 4-(5-benzo(1,3)dioxol-5-yl-4-pyridin-2-yl-1H-imidazol-2-yl)benzamide] results in decreased expression of DDX17 mRNA (PMID 27188386)
- [NOG protein co-treated with Valproic Acid co-treated with the compound co-treated with 4-(5-benzo(1,3)dioxol-5-yl-4-pyridin-2-yl-1H-imidazol-2-yl)benzamide] results in decreased expression of DDX17 mRNA (PMID 27188386)

Compound: dorsomorphin (MeSH C516138)
